icosapentaenoate biosynthesis II (6-desaturase, mammals)

Source: MetaCyc pathway diagram

Identifier: PWY-7049

Processes:
1. coenzyme A + ATP + α-linolenate => diphosphate + α-linolenoyl-CoA + AMP
   catalysed by: long-chain-fatty-acid--CoA ligase 1; medium-chain acyl-CoA synthetase [peroxisomal membrane]
2. α-linolenoyl-CoA + O2 + 2 a ferrocytochrome b5 + 2 H+ => 2 H2O + 2 a ferricytochrome b5 + stearidonoyl-CoA
   catalysed by: ostta13g01040; acyl-CoA 4/6/8-desaturase [endoplasmic reticulum membrane]
3. stearidonoyl-CoA + malonyl-CoA + H+ => (8Z,11Z,14Z,17Z)-3-oxoicosatetraenoyl-CoA + CO2 + coenzyme A
   catalysed by: C18 Δ6-polyunsaturated fatty acyl-CoA elongase [endoplasmic reticulum]; polyunsaturated long-chain fatty acid elongase 5 [membrane]; C18-Δ6-polyunsaturated fatty acyl-CoA elongase
4. (8Z,11Z,14Z,17Z)-3-oxoicosatetraenoyl-CoA + H+ + NAD(P)H => NAD(P)+ + (3R,8Z,11Z,14Z,17Z)-3-hydroxyicosatetraenoyl-CoA
5. (3R,8Z,11Z,14Z,17Z)-3-hydroxyicosatetraenoyl-CoA => (2E,8Z,11Z,14Z,17Z)-icosapentaenoyl-CoA + H2O
6. A(H2) + (2E,8Z,11Z,14Z,17Z)-icosapentaenoyl-CoA => (8Z,11Z,14Z,17Z)-icosatetraenoyl-CoA + A
7. (8Z,11Z,14Z,17Z)-icosatetraenoyl-CoA + O2 + 2 H+ + 2 a ferrocytochrome b5 => 2 H2O + (5Z,8Z,11Z,14Z,17Z)-icosapentaenoyl-CoA + 2 a ferricytochrome b5
   catalysed by: D5D
